(3S)-hydroxy-(7Z,10Z,13Z)-hexadecatrienoyl-CoA + NAD(+) = 3-oxo-(7Z,10Z,13Z)-hexadecatrienoyl-CoA + NADH + H(+)
Rhea reaction RHEA:84675

Participants:
- (3S)-hydroxy-(7Z,10Z,13Z)-hexadecatrienoyl-CoA [(3S,7Z,10Z,13Z)-3-hydroxyhexadecatrienoyl-CoA(4−)]: CHEBI:233843; formula C37H56N7O18P3S, charge -4; SMILES CC/C=C\C/C=C\C/C=C\CCC[C@H](O)CC(=O)SCCNC(=O)CCNC(=O)[C@H](O)C(C)(C)COP(=O)([O-])OP(=O)([O-])OC[C@H]1O[C@@H](n2cnc3c(N)ncnc32)[C@H](O)[C@@H]1OP(=O)([O-])[O-]
- NAD(+) [NAD(1−)]: CHEBI:57540; formula C21H26N7O14P2, charge -1; SMILES NC(=O)c1ccc[n+]([C@@H]2O[C@H](COP(=O)([O-])OP(=O)([O-])OC[C@H]3O[C@@H](n4cnc5c(N)ncnc54)[C@H](O)[C@@H]3O)[C@@H](O)[C@H]2O)c1
- 3-oxo-(7Z,10Z,13Z)-hexadecatrienoyl-CoA [3-oxo-(7Z,10Z,13Z)-hexadecatrienoyl-CoA(4−)]: CHEBI:233794; formula C37H54N7O18P3S, charge -4; SMILES CC/C=C\C/C=C\C/C=C\CCCC(=O)CC(=O)SCCNC(=O)CCNC(=O)[C@H](O)C(C)(C)COP(=O)([O-])OP(=O)([O-])OC[C@H]1O[C@@H](n2cnc3c(N)ncnc32)[C@H](O)[C@@H]1OP(=O)([O-])[O-]
- NADH [NADH(2−)]: CHEBI:57945; formula C21H27N7O14P2, charge -2; SMILES NC(=O)C1=CN([C@@H]2O[C@H](COP(=O)([O-])OP(=O)([O-])OC[C@H]3O[C@@H](n4cnc5c(N)ncnc54)[C@H](O)[C@@H]3O)[C@@H](O)[C@H]2O)C=CC1
- H(+) [hydron]: CHEBI:15378; formula H, charge 1; SMILES [H+]
Reaction SMILES (left to right): CC/C=C\C/C=C\C/C=C\CCC[C@H](O)CC(=O)SCCNC(=O)CCNC(=O)[C@H](O)C(C)(C)COP(=O)([O-])OP(=O)([O-])OC[C@H]1O[C@@H](N2C=NC3=C2N=CN=C3N)[C@H](O)[C@@H]1OP(=O)([O-])[O-].NC(=O)C1=CC=C[N+]([C@@H]2O[C@H](COP(=O)([O-])OP(=O)([O-])OC[C@H]3O[C@@H](N4C=NC5=C4N=CN=C5N)[C@H](O)[C@@H]3O)[C@@H](O)[C@H]2O)=C1>>CC/C=C\C/C=C\C/C=C\CCCC(=O)CC(=O)SCCNC(=O)CCNC(=O)[C@H](O)C(C)(C)COP(=O)([O-])OP(=O)([O-])OC[C@H]1O[C@@H](N2C=NC3=C2N=CN=C3N)[C@H](O)[C@@H]1OP(=O)([O-])[O-].NC(=O)C1=CN([C@@H]2O[C@H](COP(=O)([O-])OP(=O)([O-])OC[C@H]3O[C@@H](N4C=NC5=C4N=CN=C5N)[C@H](O)[C@@H]3O)[C@@H](O)[C@H]2O)C=CC1.[H+]
Status: preliminary, chemically balanced.
Gene Ontology function: GO:0016509 long-chain (3S)-3-hydroxyacyl-CoA dehydrogenase (NAD+) activity
Comment: Inferred from experimental evidence in parent RHEA:52656.
Specific form of: a long-chain (3S)-3-hydroxy fatty acyl-CoA + NAD(+) = a long-chain 3-oxo-fatty acyl-CoA + NADH + H(+) (RHEA:52656)

Enzymes curated in Swiss-Prot (4 proteins, 4 organisms):
- Homo sapiens (Human): HADHA, Trifunctional enzyme subunit alpha, mitochondrial (P40939; physiological direction left-to-right; curator inference; PMID:1550553, PMID:38372965, PMID:8163672, PMID:8651282)
- Mus musculus (Mouse): Hadha, Trifunctional enzyme subunit alpha, mitochondrial (Q8BMS1; physiological direction left-to-right; by similarity)
- Rattus norvegicus (Rat): Hadha, Trifunctional enzyme subunit alpha, mitochondrial (Q64428; physiological direction left-to-right; by similarity)
- Sus scrofa (Pig): HADHA, Trifunctional enzyme subunit alpha, mitochondrial (Q29554; physiological direction left-to-right; by similarity)

Literature: PMID:26474213
